Protein Churchill (gene CHURC1, UniProt Q2HJG7, BMDBP02427)

Organism: Bos taurus
Type: enzyme
General function: Involved in transcription activator activity
Specific function: Transcriptional activator that mediates FGF signaling during neural development. Plays a role in the regulation of cell movement. Does not bind DNA by itself (By similarity).

Associated metabolites
Zinc